3'-[18F]fluoro-3'-deoxythymidine ([18F]FLT) Positron Emission Tomography as an In Vivo Biomarker of inhibition of CDK 4/6-Rb pathway by Palbociclib in a patient derived bladder tumor
3'-[18F]fluoro-3'-deoxythymidine ([18F]FLT) Positron Emission Tomography as an In Vivo Biomarker of inhibition of CDK 4/6-Rb pathway by Palbociclib in a patient derived bladder tumor. James L. Tatum, et al. J Transl Med. 2022;20:375. PMC9389794, F4

Under standard conditions CDK4/6, directed by upstream signaling, phosphorylates RB1 promoting E2F transcription and cell cycle progression from G1 to S. CDK4/6 inhibitors block this pathway, causing cells to stall at G1. This blockage in the cell cycle reduces uptake of thymidine and therefore of [18F]FLT
